Pathway figure: Molecular mechanisms by which AP2/ERF TFs regulate secondary metabolite biosynthesis
Paper: AP2/ERF transcription factors regulate the biosynthesis of terpenoids, phenolics, and alkaloids in plants. Qin Chen, et al. Hortic Res. 2026 Jan;13(1). PMC12871079, F3

Caption: Schematic of molecular mechanisms by which AP2/ERF TFs regulate secondary metabolite biosynthesis. AP2/ERF TFs integrate external signals (biotic/abiotic stresses) and phytohormones to orchestrate metabolic pathways. The regulatory mechanisms are classified as: (i) Direct-regulation, where AP2/ERF TFs bind to CREs, such as the GCC-box, CE1 and DRE/CRT, in the promoters of biosynthetic genes (e.g. acyclic diterpene synthase (ADS) for artemisinin); (ii) Indirect-regulation, Refers to the regulation of upstream signaling components or other transcription factors; (iii) Co-regulation, AP2/ERF TFs form transcriptional complexes with other proteins (such as MYB and bHLH) to collectively regulate target genes; and (iv) self-regulation, involving transcriptional autoregulation and post-translational modifications, which fine-tune TF activity. The ultimate outputs are the biosynthesis of major metabolite classes, including alkaloids, terpenoids, and phenolics
